A compound

## Properties
* Formula: C10H16N2O8
* Exact mass: 292.0907
* Mol weight: 292.24

## Reactions
* this compound + Reduced FMN + Oxygen <=> Ethylenediaminetriacetic acid + Glyoxylate + FMN + H2O (R11454, EC 1.14.14.33)
* this compound + 2 Reduced FMN + 2 Oxygen <=> Ethylenediamine-N,N'-diacetic acid + 2 Glyoxylate + 2 FMN + 2 H2O (R11456, EC 1.14.14.33)

This compound is EDTA.
KEGG compound C00284
Also called: Ethylenediaminetetraacetic acid; Edetic acid; Ethylenediaminetetraacetate

## Comment
* Same as: D00052

## Cross-references
* CAS: 60-00-4
* PubChem: 3579
* ChEBI: 4735
* PDB-CCD: EDT[PDBj]
* J-GLOBAL: J4.406G
